Curated lipid reactions of one Saccharomyces cerevisiae S288c enzyme (SwissLipids):

1. 1-acyl-sn-glycero-3-phosphocholine + Fatty acyl-CoA => CoA + 1,2-diacyl-sn-glycero-3-phosphocholine (RHEA:12938)

Name of this entry: TAZ1 (Tafazzin, Q06510), Saccharomyces cerevisiae S288c.